Ibuprofen degradation pathway (EAWAG Biocatalysis/Biodegradation Database)

Ibuprofen is the third highest consumed drug in the world and has analgesic, antipyretic, and anti-inflammatory properties in the body (Murdoc and Hays, 2005). Kolpin et al. (2002) found ibuprofen in about 10% of US streams studied.
Sphingomonas sp. strain Ibu-2 can use ibuprofen as the sole source of carbon and energy. Isobutylcatechol and the two metabolites following it below were detected, suggesting that the propanoate side chain was removed prior to ring cleavage (Murdoc and Hays, 2005). Further work determined that five genes, ipfABDFE, participate in ibuprofen catabolism. The degradation pathway starts by transferring Coenzyme A onto ibuprofen with the help of ATP. A dixoygenase forms cis-1,2-diol-2-hydroibuprofen-CoA. A thiolase then forms isobutylcatechol and propanoyl-CoA. This is the first report of a thiolase rather than a dehydrogenase forming such a catechol from a di- or monohydrodiol. Meta-cleavage of the isobutylcatechol produces 5-formyl-2-hydroxy-7-methylocta-2,4-dienoic acid, which then forms 2-hydroxy-5-isobutylhexa-2,4-dienedioic acid (Kagle et al., 2009).

Reactions in order from the starting compound:
1. ibuprofen--CoA ligase (EC 6.2.1.-): Ibuprofen (CC(C)Cc1ccc(cc1)C(C)C([O-])=O) + ATP + CoASH => Ibuprofen-CoA (CC(C)Cc1ccc(cc1)C(C)C(=O)SCCNC(=O)CCNC(=O)[C@H](O)C(C)(C)COP([O-])(=O)OP([O-])(=O)OC[C@H]1O[C@H]([C@H](O)[C@@H]1OP([O-])([O-])=O)n1cnc2c(N)ncnc12) + ADP + Pi; reference: Kagle J, Porter AW, Murdoch RW, Rivera-Cancel G, Hay AG. Adv Appl Microbiol (2009) 67: 65-108.
2. ibuprofen-CoA dioxygenase (EC 1.13.11.-): Ibuprofen-CoA (CC(C)Cc1ccc(cc1)C(C)C(=O)SCCNC(=O)CCNC(=O)[C@H](O)C(C)(C)COP([O-])(=O)OP([O-])(=O)OC[C@H]1O[C@H]([C@H](O)[C@@H]1OP([O-])([O-])=O)n1cnc2c(N)ncnc12) + O2 + H+ + NADH => cis-1,2-Diol-2-hydroibuprofen-CoA (CC(C)CC1(O)C=CC(=CC1O)C(C)C(=O)SCCNC(=O)CCNC(=O)[C@H](O)C(C)(C)COP([O-])(=O)OP([O-])(=O)OC[C@H]1O[C@H]([C@H](O)[C@@H]1OP([O-])([O-])=O)n1cnc2c(N)ncnc12) + NAD+; reference: Kagle J, Porter AW, Murdoch RW, Rivera-Cancel G, Hay AG. Adv Appl Microbiol (2009) 67: 65-108.
3. cis-1,2-diol-2-hydroibuprofen-CoA thiolase (EC 2.3.1.-): cis-1,2-Diol-2-hydroibuprofen-CoA (CC(C)CC1(O)C=CC(=CC1O)C(C)C(=O)SCCNC(=O)CCNC(=O)[C@H](O)C(C)(C)COP([O-])(=O)OP([O-])(=O)OC[C@H]1O[C@H]([C@H](O)[C@@H]1OP([O-])([O-])=O)n1cnc2c(N)ncnc12) => Isobutylcatechol (CC(C)Cc1ccc(O)c(O)c1) + Propanoyl-CoA (CCC(=O)SCCNC(=O)CCNC(=O)C(O)C(C)(C)COP(O)(=O)OP(O)(=O)OCC1OC(C(O)C1OP(O)(O)=O)n1cnc2c(N)ncnc12); reference: Kagle J, Porter AW, Murdoch RW, Rivera-Cancel G, Hay AG. Adv Appl Microbiol (2009) 67: 65-108.
4. isobutylcatechol 2,3-dioxygenase (EC 1.13.11.-): Isobutylcatechol (CC(C)Cc1ccc(O)c(O)c1) + O2 => 5-Formyl-2-hydroxy-7-methyl-octa-2,4-dienoate (CC(C)C\C(C=O)=C/C=C(\O)C([O-])=O) + H+; rule bt0008: vic-Dihydroxybenzenoid to extradiol ring cleavage; reference: Kagle J, Porter AW, Murdoch RW, Rivera-Cancel G, Hay AG. Adv Appl Microbiol (2009) 67: 65-108.
5. 5-Formyl-2-hydroxy-7-methyl-octa-2,4-dienoate dehydrogenase (EC 1.2.1.-): 5-Formyl-2-hydroxy-7-methyl-octa-2,4-dienoate (CC(C)C\C(C=O)=C/C=C(\O)C([O-])=O) + H2O => 2-Hydroxy-5-isobutylhexa-2,4-dienoate (CC(C)C\C(=C/C=C(\O)C([O-])=O)C([O-])=O) + 3H+ + 2e-; rule bt0003: Aldehyde to Carboxylate; reference: Kagle J, Porter AW, Murdoch RW, Rivera-Cancel G, Hay AG. Adv Appl Microbiol (2009) 67: 65-108.

Text map:
                   Ibuprofen
              Sphingomonas sp. Ibu-2
                       |
                       |
                       | ibuprofen--CoA
                       | ligase
                       |
                       v
                 Ibuprofen-CoA
                       |
                       |
                       | ibuprofen-CoA
                       | 1,2-dioxygenase
                       |
                       v
      [cis-1,2-Diol-2-hydroibuprofen-CoA]
                       |
                       |
                       | cis-1,2-diol-2-hydro-
                       | ibuprofen-CoA thiolase
                       |
                       v
      Isobutylcatechol + Propanoyl-CoA ------------> to Intermediary
             |                                           Metabolism
             |                                             (KEGG)
             | isobutylcatechol
             | 2,3-dioxygenase
             |
             v
5-Formyl-2-hydroxy-7-methyl-
     octa-2,4-dienoate
             |
             | 5-formyl-2-hydroxy-7-methyl-
             | octa-2,4-dienoate
             | dehydrogenase
             |
             v
   2-Hydroxy-5-isobutyl-
     hexa-2,4-dienoate